Reaction: CO2 + 2,4-dibromophenol + 2 NADP(+) + 4 H2O = 4-hydroxybenzoate + 5 H(+) + 2 O2 + 2 NADPH + 2 bromide
Mass and charge balanced.

The same reaction in each source database:
- KEGG: 4-Hydroxybenzoate + 2 NADPH + 2 Bromide + 2 Oxygen + 4 H+ <=> 2,4-Dibromophenol + 2 NADP+ + CO2 + 4 H2O
- MetaCyc: 4-hydroxybenzoate + 2 bromide + 2 dioxygen + 2 NADPH + 5 H+ => 2,4-dibromophenol + CO2 + 4 H2O + 2 NADP+
- Rhea: 4-hydroxybenzoate + 2 bromide + 2 NADPH + 2 O2 + 5 H(+) = 2,4-dibromophenol + CO2 + 2 NADP(+) + 4 H2O
- ModelSEED: 2 NADPH + 2 O2 + 5 H+ + 4-Hydroxybenzoate + 2 HBr = 4 H2O + 2 NADP + CO2 + 2,4-Dibromophenol

Names: 4-hydroxybenzoate:NADPH oxidoreductase (brominating, decarboxylating); 4-hydroxybenzoate brominase (decarboxylating)
EC numbers: 1.14.19.55 (4-hydroxybenzoate brominase (decarboxylating))
Source identifiers: KEGG R12013, MetaCyc RXN-19063, Rhea 56348, ModelSEED rxn41625
MetaNetX MNXR170697
